Organism: Homo sapiens

Regulation collected from pathway and interaction resources:
- Signalling regulators without a cited paper, each activates [this gene product]: EIF1, EIF1AX, EIF2S2, EIF5, EIF5B, EIF6, RPS6KB1 [Wang]
- FOXP3 (Forkhead box protein P3) regulates transcription of [this gene product] [HTRIdb; PMID 20554955]
- Binding partners, no direction known: EEF1G [HPRD, SPIKE; PMID 16169070]; EIF2S1 [HINT, Wang; PMID 35489072]; KRTAP4-12 [HPRD, SPIKE; PMID 16189514, 16713569]; RPL19 [HINT, Wang; PMID 33961781, 35271311]; RPS11 [HINT, Wang; PMID 20951136, 35271311]; RPS14 [HINT, Wang; PMID 20951136, 23636399, 25901680, 25957688, 27665925, 28723557, 28732596, 29143818, 29401259, 29875412, 31080011, 31160784, 32268098, 32680882, 32687489, 32744497, 32883864, 32908316, 32995777, 33009412, 33208940, 33289941, 33908345, 35489072, 35732735, 36259929, 37020024, 37733586, 37802027, 37992713, 38227611, 38287194]; RPS26 [HINT, Wang; PMID 23636399, 25901680, 25957688, 26155016, 27665925, 28723557, 28732596, 29143818, 29875412, 31080011, 31160784, 32268098, 32680882, 32687489, 32744497, 32883864, 32908316, 32995777, 33009412, 33208940, 33289941, 33908345, 35489072, 35732735, 36259929, 36951107, 37020024, 37733586, 37802027, 37992713, 38227611, 38287194, 38641729]; RPS5 [HINT, Wang; PMID 23636399, 25901680, 25957688, 26155016, 27665925, 28723557, 28732596, 29143818, 29401259, 29875412, 31080011, 31160784, 32268098, 32680882, 32687489, 32744497, 32883864, 32908316, 32995777, 33009412, 33208940, 33289941, 33908345, 34516797, 35489072, 35732735, 36259929, 36321656, 36951107, 37020024, 37733586, 37802027, 37992713, 38227611, 38287194, 38641729]

Intercellular roles and location: ecm, intracellular

Target: RPS28
Identifier: P62857
Protein name: Small ribosomal subunit protein eS28